Prkcb (MGI:MGI:97596)
Organism: Mus musculus
Type: Gene Ontology causal activity model

Annotated activities:
- Prkcb has calcium channel regulator activity [PMID 11880265]
- Prkcb has diacylglycerol-dependent serine/threonine kinase activity [PMID 15545601]
- Prkcb acts causally upstream of or within not response to hypoxia [PMID 18323529]
- Prkcb acts causally upstream of or within intracellular calcium ion homeostasis [PMID 11880265]
- Prkcb acts causally upstream of or within cellular response to carbohydrate stimulus [PMID 16585392]
- Prkcb acts causally upstream of or within protein phosphorylation [PMID 15545601]
- Prkcb acts causally upstream of or within calcium ion transport [PMID 11880265]
- Prkcb acts causally upstream of or within response to hypoxia [PMID 18323529]
- Prkcb has protein binding; input Trim41 [PMID 17893151]
- Prkcb has protein serine/threonine kinase activity; input Irs2 [PMID 23775122]
Other statements:
- Prkcb (located in cytoplasm) [PMID 12826667]
- Prkcb (located in membrane) [PMID 18323529]
- Prkcb (located in nucleus) [PMID 14613966]